Regulator: VAMP8
Type: protein
Organism: Homo sapiens
Identifier: Q9BV40
Protein name: Vesicle-associated membrane protein 8

Targets:
VAMP8 is a component of STX11-VAMP8 SNARE complex (complex). PMID 22767500
VAMP8 is a component of STX17-VAMP8 SNARE complex (complex). PMID 23217709